Roles for the Ubiquitin-Proteasome Pathway in Protein Quality Control and Signaling in the Retina: Implications in the Pathogenesis of Age-Related Macular Degeneration
Roles for the Ubiquitin-Proteasome Pathway in Protein Quality Control and Signaling in the Retina: Implications in the Pathogenesis of Age-Related Macular Degeneration. Fu Shang, et al. Mol Aspects Med. ;33(4):446-466. PMC3417153, F3

Environment stress, including consuming high glycemic index diet, causes protein denaturation or unfolding, resulting in exposure of degradation signals (deg) and triggering their ubiquitination and degradation. Majority of ubiquitinated proteins are degraded by the proteasome, but some ubiquitinated proteins are degraded by lysosome via autophagy, particularly when the function of the proteasome is impaired or overburdened. The rapid degradation of damaged proteins by concerned action of the UPP and LPP prevents the accumulation of cytotoxic damaged proteins and maintains the homeostasis of the proteome, such as those observed in young and healthy tissues. When the levels of damaged proteins overwhelmed the capacity of the UPP and LPP, damaged protein will accumulate. Some of the damaged protein may cross link forming the higher mass aggregates noted in the figures above. Accumulated oligomerized damaged proteins may impair the proteolytic machinery, further compromising the proteome and resulting in diseases related to accumulation of damaged proteins, such in the retina/RPE of AMD patients.
